Pathway figure: BDNF or pro-BDNF receptor
Paper: The involvement of BDNF, NGF and GDNF in aging and Alzheimer’s disease. Josiane Budni, et al. Aging Dis. 2015 Oct;6(5):331-341. PMC4567216, Figure 1
Candidate Homo sapiens genes, from OCR of the figure and alias matching: NTRK2, BDNF, NTSR1

Caption: BDNF or pro-BDNF receptor. The BDNF binds to TrkB receptor and this interaction induces the activation of pathway signaling to culminate in cell survival. When the pro-BDNF binds p75NTR can lead to apoptosis. Abbreviations: BDNF, brain-derived neurotrophic factor; p75NTR, p75 neurotrophin receptor.
